Proposed model for TLS pathway
DNA damage tolerance: a double-edged sword guarding the genome. Gargi Ghosal, et al. Transl Cancer Res. 2013;2(3):107-129. PMC3779140, F4

Proposed model for TLS pathway. Replication fork stalling uncouples the replicative helicase from normal high-fidelity DNA polymerases resulting in DNA unwinding and generation of tracts of ssDNA, which is coated by RPA. RPA-ssDNA serves to initiate the ATR-Chk1 pathway to activate cell cycle checkpoint control. RPA-ssDNA also recruits RAD18 E3-ligase to activate DNA damage tolerance pathway. PCNA monoubiquitinated at K164 (ub-PCNA) by RAD18-RAD6 operates as a molecular switch from normal DNA replication to the TLS. Under normal conditions ubiquitinated PAF15 is bound to PCNA. Upon DNA damage PAF15 is degraded by the proteasome and this facilitates the binding of TLS polymerase to ub-PCNA. Additionally, Spartan is recruited to DNA damage sites by ub-PCNA and is required to stabilize RAD18 and ub-PCNA on the chromatin. TLS polymerase Polη (Pol eta) bound to ub-PCNA, inserts a nucleotide directly opposite the lesion and requires an additional TLS polymerase, such as Polζ (Pol zeta), to extend beyond the insertion. Following extention, the second polymerase switch is initiated where the TLS polymerase is replaced by high fidelity replicative DNA polymerase. USP1 deubiquitinates PCNA and DNA synthesis is resumed by high-fidelity replicative DNA polymerase. The precise mechanism of polymerase switching and regulation of TLS by Spartan, PAF15 and USP1 is still unclear

Possible Homo sapiens genes, matched automatically to the figure's text: PCNA, RAD18, USP1
Possible Mus musculus genes, matched automatically to the figure's text: Pcna, Rad18, Usp1
